Positive regulation of cGAS-STING signaling by TRIM56 (Human)
GO-CAM causal activity model. Organism: Homo sapiens.

Activities:
1. ubiquitin protein ligase activity, enabled by TRIM56 [direct assay: PMID 29426904]
   input: CGAS [PMID 29426904]
   part of: protein monoubiquitination (part of positive regulation of innate immune response) [PMID 29426904]
   directly positively regulates (+) step 3 (CGAS molecular condensate scaffold activity) [direct assay: PMID 29426904]
2. double-stranded DNA binding, enabled by CGAS [direct assay: PMID 32911482, PMID 32912999]
   part of: cGAS/STING signaling pathway [PMID 32911482, PMID 32912999]
   directly positively regulates (+) step 3 (CGAS molecular condensate scaffold activity) [direct assay: PMID 32911482, PMID 32912999]
3. molecular condensate scaffold activity, enabled by CGAS [direct assay: PMID 32911482, PMID 32912999]
   part of: cGAS/STING signaling pathway [PMID 32911482, PMID 32912999]
   directly positively regulates (+) step 4 (CGAS 2',3'-cyclic GMP-AMP synthase activity) [direct assay: PMID 30842659, PMID 30842662]
4. 2',3'-cyclic GMP-AMP synthase activity, enabled by CGAS [direct assay: PMID 32911482, PMID 32912999]
   part of: cGAS/STING signaling pathway [PMID 32911482, PMID 32912999]

Gene products: CGAS, TRIM56